AMP biosynthesis via de novo pathway in Danio rerio (Zebrafish) (Brachydanio rerio)

Class: Purine metabolism

Sub-pathway: AMP from IMP
Step 1 of 2: Adenylosuccinate synthetase isozyme 1, gene adss1, UniProt Q6NSN5, EC 6.3.4.4
  IMP + L-aspartate + GTP = N(6)-(1,2-dicarboxyethyl)-AMP + GDP + phosphate + 2 H(+) [RHEA:15753]
  Cofactors: Mg(2+)
  Location: Cytoplasm
  Function: Component of the purine nucleotide cycle (PNC), which interconverts IMP and AMP to regulate the nucleotide levels in various tissues, and which contributes to glycolysis and ammoniagenesis. Catalyzes the first committed step in the biosynthesis of AMP from IMP.
  Evidence for the pathway: by sequence model
Step 1 of 2: Adenylosuccinate synthetase isozyme 2, gene adss2, UniProt Q568F6, EC 6.3.4.4
  IMP + L-aspartate + GTP = N(6)-(1,2-dicarboxyethyl)-AMP + GDP + phosphate + 2 H(+) [RHEA:15753]
  Cofactors: Mg(2+)
  Regulation: Inhibited competitively by AMP and IMP and non-competitively by fructose 1,6-bisphosphate.
  Location: Cytoplasm. Mitochondrion
  Evidence for the pathway: by sequence model
